Ortholog: phosphatidylinositol transfer class IIA subfamily
KEGG ortholog K24069
Symbol: PITPNM

## Diseases
  Cone-rod dystrophy and cone dystrophy (H00481)

## Functional classification
  KEGG Orthology (KO) > Brite Hierarchies > Protein families: genetic information processing > Membrane trafficking
  Membrane trafficking > Endoplasmic reticulum (ER) - Golgi transport > Others > Others

## Genes in model organisms
  Homo sapiens (human): PITPNM2, PITPNM3, PITPNM1
  Mus musculus (house mouse): Pitpnm1, Pitpnm2, Pitpnm3
  Drosophila melanogaster (fruit fly): rdgB
  Caenorhabditis elegans (nematode): pitp-1
  Rattus norvegicus (rat): Pitpnm3, Pitpnm2, Pitpnm1
  Danio rerio (zebrafish): pitpnm2, pitpnm3, plrdgb

## References
  Lev S et al. Identification of a novel family of targets of PYK2 related to Drosophila retinal degeneration B (rdgB) protein. Mol Cell Biol 19:2278-88 (1999) PMID:10022914
